# cytochrome P450 family 98 subfamily A9
KEGG ortholog K23662
Symbol: CYP98A9
EC: 1.14.13.-

[Reactions catalysed]
  N1,N5,N10-Tricoumaroyl spermidine <=> N1,N5,N10-Tricaffeoyl spermidine (R08984)

[Pathways]
  Phenylpropanoid biosynthesis (map00940)
  Biosynthesis of secondary metabolites (map01110)

[Functional classification]
  KEGG Orthology (KO) > Brite Hierarchies > Protein families: metabolism > Cytochrome P450
  Cytochrome P450 > Cytochrome P450, plant type > CYP98 family

[Genes in model organisms]
  Arabidopsis thaliana (thale cress): CYP98A9

[References]
  Matsuno M et al. Evolution of a novel phenolic pathway for pollen development. Science 325:1688-92 (2009) PMID:19779199
